Organism: Homo sapiens
Source: PhosphoSitePlus regulatory sites

Modified sites with a known effect (1):
- Y9 phosphorylation: TSVAKVYySQTTQTE | function: activity, induced | note: induce whole cell K current, and may regulate channel number in plasma membrane | PMID 23873931

Protein: KCNJ10 (potassium inwardly rectifying channel subfamily J member 10)
Protein type: Channel, ligand-gated; Channel, potassium; Membrane protein, integral; Membrane protein, multi-pass
UniProt: P78508
